Target: chemerin receptor 1
Class: G protein-coupled receptor
Family: Chemerin receptors
Genes: human CMKLR1; mouse Cmklr1; rat Cmklr1

Ligands:
- Endogenous: chemerin [RARRES2] (agonist, full agonist; pKd 8.3; human; PMID 18165312)
- Endogenous: chemerin [RARRES2] (agonist, full agonist; pEC50 7.6-8.5; human; PMID 18165312, 14530373, 14701797, 23396314)
- Endogenous: resolvin E1 (agonist, full agonist; pKd 8.0; human; PMID 15753205, 20887750, 17339491)
- [3H]resolvin E1 (agonist; pKd 8.0; human; PMID 15753205, 17339491)
- chemerin [RARRES2] (agonist, full agonist; pEC50 8.0; human; PMID 25437209)
- chemerin C-terminal peptide (agonist, full agonist; pKd 7.6-8.1; human; PMID 18165312, 14701797)
- resolvin E1 (agonist, full agonist, selective; human)
- tethered chemerin 9 (agonist; pIC50 8.3; human; PMID 14530373, 24659779)
- α-NETA (antagonist; pIC50 6.4; human; PMID 25437209)
- LC52-0332 (antagonist; pIC50 5.2; human; PMID 37883692)
- S-26d [PMID: 37883692] (antagonist; pIC50 7.4; human; PMID 37883692)
- compound 14f [PMID: 35063894] (antagonist; pIC50 7.9; human; PMID 35063894)

Rank order of potency: resolvin E1 > chemerin C-terminal peptide > 18R-HEPE > EPA (Human)
Rank order of potency: resolvin E1 > chemerin C-terminal peptide > 18R-HEPE > EPA (None)